Glycerophospholipid metabolism in Parafrankia sp. (strain EAN1pec)

Class: Membrane lipid metabolism

Member: Glycerol-3-phosphate dehydrogenase [NAD(P)+], gene gpsA (Franean1_1123), UniProt A8L577, EC 1.1.1.94
  dihydroxyacetone phosphate + NADH + H(+) => sn-glycerol 3-phosphate + NAD(+) [RHEA:11092]
  dihydroxyacetone phosphate + NADPH + H(+) => sn-glycerol 3-phosphate + NADP(+) [RHEA:11096]
  Location: Cytoplasm
  Function: Catalyzes the reduction of the glycolytic intermediate dihydroxyacetone phosphate (DHAP) to sn-glycerol 3-phosphate (G3P), the key precursor for phospholipid synthesis.
  Evidence for the pathway: by sequence model
